Candidate Homo sapiens genes, from OCR of the figure and alias matching: APC, CD4, CD44
Candidate Mus musculus genes, from OCR of the figure and alias matching: Apc, Cd4, Cd44

Caption: Direct, indirect and semidirect pathway of allorecognition. Direct pathway: in the direct pathway, intact major histocompatibility complex (MHC) on donor antigen‐presenting cells (APCs) is recognized directly by recipient CD4+ and CD8+ T cells. Indirect pathway: the indirect pathway is characterized by recipient APC uptake of allogeneic donor MHC that has been shed through apoptosis or necrosis. This is then processed, resulting in presentation of donor antigens in the context of recipient MHC class II to recipient CD4+ T cells. Semidirect pathway: semidirect allorecognition results from the transfer of cellular membrane components, including intact donor MHC, from donor APCs to recipient APCs. This process may occur through mechanisms such as cell–cell contact or through the transfer of donor exosomes that fuse with recipient APC cell membranes. Recipient APCs are then chimeric for MHC, and are able to stimulate both CD4+ and CD8+ recipient T cells.
Paper: Regulatory T cells: tolerance induction in solid organ transplantation. T. Vaikunthanathan, et al. Clin Exp Immunol. 2017 Aug;189(2):197-210. PMC5508315, F2
Pathway figure: Direct, indirect and semidirect pathway of allorecognition
